Class: enzyme

Ligands:
Approved drug: acetazolamide (inhibitor, inhibition; pKi 7.8; mouse; PMID 20605094)

Target: carbonic anhydrase 13
Family: Carbonic anhydrases
Genes: human CA13; mouse Ca13; rat Car13